3alpha,7alpha,12alpha-Trihydroxy-5beta-cholestan-26-al
KEGG compound C01301

Properties
  Formula: C27H46O4
  Exact mass: 434.3396
  Mol weight: 434.65

Reactions
  3alpha,7alpha,12alpha-Trihydroxy-5beta-cholestan-26-al + NAD+ + H2O <=> 3alpha,7alpha,12alpha-Trihydroxy-5beta-cholestanoate + NADH + H+ (R03506)
  3alpha,7alpha,12alpha,26-Tetrahydroxy-5beta-cholestane + Oxygen + 2 H+ + 2 Reduced adrenal ferredoxin <=> 3alpha,7alpha,12alpha-Trihydroxy-5beta-cholestan-26-al + 2 H2O + 2 Oxidized adrenal ferredoxin (R03507, EC 1.14.15.15)
  3alpha,7alpha,12alpha,26-Tetrahydroxy-5beta-cholestane <=> 3alpha,7alpha,12alpha-Trihydroxy-5beta-cholestan-26-al (R08759, EC 1.14.15.15)
  3alpha,7alpha,12alpha-Trihydroxy-5beta-cholestan-26-al + Oxygen + 2 H+ + 2 Reduced adrenal ferredoxin <=> 3alpha,7alpha,12alpha-Trihydroxy-5beta-cholestanoate + H2O + 2 Oxidized adrenal ferredoxin (R08761, EC 1.14.15.15)

Pathways
  Primary bile acid biosynthesis (map00120)
  Metabolic pathways (map01100)

Modules
  Bile acid biosynthesis, cholesterol => cholate/chenodeoxycholate (M00104)

Classification
  Lipids > ST  Sterol lipids > ST04 Bile acids and derivatives > ST0403 C27 bile acids, alcohols, and derivatives

Cross-references
  CAS: 3836-01-9
  PubChem: 4519
  ChEBI: 16466
  LIPIDMAPS: LMST04030164
  J-GLOBAL: J2.732.427D
